A KEGG ortholog group

The ortholog described above: staphopain B
KEGG ortholog K13715
Symbol: sspB
EC: 3.4.22.-
